Enhancement of NIPBL loading
KEGG network element N01813, Homo sapiens
Type: Reference

Definition
H3K27ac == BRD4 == NIPBL

Steps
Step 1: H3K27ac (H3C1, H3C2, H3-3A, H3-3B) forms a complex with BRD4.
Step 2: BRD4 forms a complex with NIPBL.

Genes
  H3C1; H3 clustered histone 1 (GeneID 8350)
  H3C2; H3 clustered histone 2 (GeneID 8358)
  H3-3A; H3.3 histone A (GeneID 3020)
  H3-3B; H3.3 histone B (GeneID 3021)
  BRD4; bromodomain containing 4 (GeneID 23476)
  NIPBL; NIPBL cohesin loading factor (GeneID 25836)

Network maps
  Chromosome cohesion and segregation (nt06512)

Diseases
  Cornelia de Lange syndrome (H00631)

References
  Liu C et al. Analysis of clinical and genetic characteristics in 10 Chinese individuals with Cornelia de Lange syndrome and literature review. Mol Genet Genomic Med 8:e1471 (2020) doi:10.1002/mgg3.1471
  Linares-Saldana R et al. BRD4 orchestrates genome folding to promote neural crest differentiation. Nat Genet 53:1480-1492 (2021) doi:10.1038/s41588-021-00934-8
